Ortholog: hydrogenase-1 operon protein HyaE
KEGG ortholog K03619
Symbol: hyaE

## Functional classification
  KEGG Orthology (KO) > Not Included in Pathway or Brite > Poorly characterized > General function prediction only

## Genes in model organisms
  Escherichia coli K-12 MG1655: hyaE
